Curated chemical-gene interactions, Comparative Toxicogenomics Database
Organism: Oncorhynchus mykiss

Effects on cell and tissue processes:
- the compound results in increased reactive oxygen species biosynthetic process, in Gonads, Cell Line (PMID 22718253)

Compound: Ketoprofen (MeSH D007660)
